Pathway: chorismate biosynthesis
Organism: Gluconobacter oxydans (strain 621H) (Gluconobacter suboxydans)

Class: Metabolic intermediate biosynthesis

Sub-pathway: chorismate from D-erythrose 4-phosphate and phosphoenolpyruvate
Step 4 of 7: Shikimate dehydrogenase (NADP(+)), gene aroE (GOX1959), UniProt Q5FPK1, EC 1.1.1.25
  shikimate + NADP(+) = 3-dehydroshikimate + NADPH + H(+) [RHEA:17737]
  Evidence for the pathway: by sequence model
Step 6 of 7: 3-phosphoshikimate 1-carboxyvinyltransferase, gene aroA (GOX0598), UniProt Q5FTC0, EC 2.5.1.19
  3-phosphoshikimate + phosphoenolpyruvate => 5-O-(1-carboxyvinyl)-3-phosphoshikimate + phosphate [RHEA:21256]
  Location: Cytoplasm
  Evidence for the pathway: by sequence model
Step 7 of 7: Chorismate synthase, gene aroC (GOX1991), UniProt Q5FPG9, EC 4.2.3.5
  5-O-(1-carboxyvinyl)-3-phosphoshikimate = chorismate + phosphate [RHEA:21020]
  Cofactors: FMNH2
  Evidence for the pathway: by sequence model
